Pathway: (R)-pantothenate biosynthesis
Organism: Syntrophobacter fumaroxidans (strain DSM 10017 / MPOB)

Class: Cofactor biosynthesis

Sub-pathway: (R)-pantoate from 3-methyl-2-oxobutanoate
Step 1 of 2: 3-methyl-2-oxobutanoate hydroxymethyltransferase, gene panB (Sfum_2737), UniProt A0LLW3, EC 2.1.2.11
  (6R)-5,10-methylene-5,6,7,8-tetrahydrofolate + 3-methyl-2-oxobutanoate + H2O = 2-dehydropantoate + (6S)-5,6,7,8-tetrahydrofolate [RHEA:11824]
  Cofactors: Mg(2+)
  Location: Cytoplasm
  Function: Catalyzes the reversible reaction in which hydroxymethyl group from 5,10-methylenetetrahydrofolate is transferred onto alpha-ketoisovalerate to form ketopantoate.
  Evidence for the pathway: by sequence model

Sub-pathway: beta-alanine from L-aspartate
Step 1 of 1: Aspartate 1-decarboxylase, gene panD (Sfum_0368), UniProt A0LF66, EC 4.1.1.11
  L-aspartate + H(+) = beta-alanine + CO2 [RHEA:19497]
  Cofactors: pyruvate
  Location: Cytoplasm
  Function: Catalyzes the pyruvoyl-dependent decarboxylation of aspartate to produce beta-alanine.
  Evidence for the pathway: by sequence model

Sub-pathway: (R)-pantothenate from (R)-pantoate and beta-alanine
Step 1 of 1: Pantothenate synthetase, gene panC (Sfum_0369), UniProt A0LF67, EC 6.3.2.1
  (R)-pantoate + beta-alanine + ATP = (R)-pantothenate + AMP + diphosphate + H(+) [RHEA:10912]
  Location: Cytoplasm
  Evidence for the pathway: by sequence model
